# NMB
Organism: Homo sapiens

Complexes listed under this subunit:
1. NMB [Guide2Pharma; PMID 10454496, 18055507, 7838118, 21729729, 25976083]